One subsystem of OptFlux repository model iWV1314, a genome-scale metabolic model of an organism that the file does not name: 18 reactions and 18 genes.

- L-serine_C3H7NO3 => pyruvate_C3H4O3 + NH3_H3N in the cytosol. L-serine dehydratase (EC 4.3.1.17), encoded by AO090023000790.
- L-serine_C3H7NO3 => pyruvate_C3H4O3 + NH3_H3N in the cytosol. L-serine dehydratase (EC 4.3.1.17), encoded by AO090009000342.
- sulfate_H2O4S + ADP_C10H15N5O10P2 <=> phosphate_H3O4P + 5'-adenylyl sulfate_C10H14N5O10PS in the cytosol. sulfate adenylyltransferase (ADP) (EC 2.7.7.5), encoded by AO090005000642.
- sulfate_H2O4S + ATP_C10H16N5O13P3 => 5'-adenylyl sulfate_C10H14N5O10PS + diphosphate_H4O7P2 in the cytosol. ATP sulphurylase (EC 2.7.7.4), encoded by AO090020000349.
- O-acetyl-L-serine_C5H9NO4 + H2S_H2S => L-cysteine_C3H7NO2S + acetate_C2H4O2 in the mitochondria. Cysteine synthase (EC 2.5.1.47), encoded by AO090005000626.
- 3'-phospho-5'-adenylyl sulfate_C10H15N5O13P2S + thioredoxin dithiol_C6H9NO2S2R2 => sulfite_H2O3S + thioredoxin disulfide_C6H7NO2S2R2 + adenosine 3',5'-bisphosphate_C10H15N5O10P2 in the cytosol. 3-phosphoadenosine-5-phosphosulfate reductase (EC 1.8.4.8), encoded by AO090020000347.
- adenosine 3',5'-bisphosphate_C10H15N5O10P2 => AMP_C10H14N5O7P + phosphate_H3O4P in the cytosol. 3(2,5)-bisphosphate nucleotidase (EC 3.1.3.7), encoded by AO090011000904.
- adenosine 3',5'-bisphosphate_C10H15N5O10P2 => AMP_C10H14N5O7P + phosphate_H3O4P in the cytosol. Inositol monophosphatase (EC 3.1.3.7), encoded by AO090206000077.
- adenosine 3',5'-bisphosphate_C10H15N5O10P2 => AMP_C10H14N5O7P + phosphate_H3O4P in the cytosol. 3(2,5)-bisphosphate nucleotidase (EC 3.1.3.7), encoded by AO090001000584.
- L-serine_C3H7NO3 + acetyl-CoA_C23H38N7O17P3S => coenzyme A_C21H36N7O16P3S + O-acetyl-L-serine_C5H9NO4 in the cytosol. Homoserine O-acetyltransferase (EC 2.3.1.30), encoded by AO090701000235.
- H2S_H2S + O-acetyl-L-serine_C5H9NO4 => L-cysteine_C3H7NO2S + acetate_C2H4O2 in the cytosol. Cysteine synthase (EC 2.5.1.47), encoded by AO090011000336.
- transfer RNA + ATP_C10H16N5O13P3 + L-cysteine_C3H7NO2S => AMP_C10H14N5O7P + L-cysteinyl-tRNA(Cys) + diphosphate_H4O7P2 in the cytosol. Cysteinyl-tRNA synthetase (EC 3.1.1.16), encoded by AO090023000163.
- oxygen + L-cysteine_C3H7NO2S => 3-sulfino-L-alanine_C3H7NO4S in the cytosol. Cysteine dioxygenase (EC 1.13.11.20), encoded by AO090020000659.
- oxygen + L-cysteine_C3H7NO2S => 3-sulfino-L-alanine_C3H7NO4S in the cytosol. Cysteine dioxygenase (EC 1.13.11.20), encoded by AO090011000009.
- oxygen + L-cysteine_C3H7NO2S => 3-sulfino-L-alanine_C3H7NO4S in the cytosol. Cysteine dioxygenase (EC 1.13.11.20), encoded by AO090009000384.
- oxygen + 2 L-cysteine_C3H7NO2S => 2 H2O_H2O + L-cystine_C6H12N2O4S2 in the cytosol. Sulfhydryl oxidase (EC 1.8.3.2), encoded by AO090005000162.
- L-serine_C3H7NO3 + acetyl-CoA_C23H38N7O17P3S => coenzyme A_C21H36N7O16P3S + O-acetyl-L-serine_C5H9NO4 in the cytosol. Homoserine O-acetyltransferase (EC 2.3.1.30), encoded by AO090120000210.
- O-acetyl-L-serine_C5H9NO4 + H2S_H2S => L-cysteine_C3H7NO2S + acetate_C2H4O2 in the mitochondria. Cysteine synthase (EC 2.5.1.47), encoded by AO090102000276.

Genes: AO090023000163, AO090023000790, AO090011000904, AO090206000077, AO090020000659, AO090011000009, AO090001000584, AO090009000342, AO090009000384, AO090005000162, AO090005000642, AO090020000349, AO090005000626, AO090020000347, AO090701000235, AO090120000210, AO090011000336, AO090102000276

Subsystem: Cysteine metabolism